Gene cluster studied by experiment.
Organism: Bacteroides thetaiotaomicron
Genome: AE015928.1 , 541795-572833
Loci: BT0446-BT0461
Evidence: microarray, qPCR
PMID: 18996345

Genes in order:

BT_0446, 1-1410 (-): conserved hypothetical protein
BT_0447, 1407-4061 (-): CAZyme, CE20
BT_0448, 4073-5506 (-): putative metallophosphoesterase
BT_0449, 5642-7003 (-): conserved hypothetical protein, putative S-layer related protein precursor
BT_0450, 7092-8789 (-): conserved hypothetical protein
BT_0451, 8809-10470 (-): SusD homolog
BT_0452, 10489-13713 (-): transporter, TC 1.B.14.6.2
BT_0453, 13768-14931 (-): N-acylglucosamine 2-epimerase
BT_0454, 15075-15467 (-): transporter, TC 2.A.1.1.3
BT_0455, 15661-17295 (+): CAZyme, CBM93 + GH33
BT_0456, 17292-19304 (+): CAZyme, GH20
BT_0457, 19316-21394 (+): CAZyme, CE20
BT_0458, 21472-24066 (+): CAZyme, GH2
BT_0459, 24105-26429 (+): CAZyme, GH20 + CBM32
BT_0460, 26429-28504 (+): CAZyme, GH20
BT_0461, 28520-31039 (+): CAZyme, GH2

This is host glycan degradation locus of Bacteroides thetaiotaomicron (PUL0464).